RHEA:50988: prostaglandin F2alpha(out) = prostaglandin F2alpha(in)

Left side:
- prostaglandin F2alpha [prostaglandin F2α(1−)] (outside): CHEBI:57404; formula C20H33O5, charge -1; SMILES CCCCC[C@H](O)/C=C/[C@@H]1[C@@H](C/C=C\CCCC(=O)[O-])[C@@H](O)C[C@H]1O
Right side:
- prostaglandin F2alpha [prostaglandin F2α(1−)] (inside): CHEBI:57404; formula C20H33O5, charge -1; SMILES CCCCC[C@H](O)/C=C/[C@@H]1[C@@H](C/C=C\CCCC(=O)[O-])[C@@H](O)C[C@H]1O
Reaction SMILES (left to right): CCCCC[C@H](O)/C=C/[C@@H]1[C@@H](C/C=C\CCCC(=O)[O-])[C@@H](O)C[C@H]1O>>CCCCC[C@H](O)/C=C/[C@@H]1[C@@H](C/C=C\CCCC(=O)[O-])[C@@H](O)C[C@H]1O
Status: approved, transport across a membrane, chemically balanced.
Cross-references: Reactome R-HSA-879528.3

Enzymes curated in Swiss-Prot (19 proteins, 7 organisms):
- Homo sapiens (Human): SLC22A2, Solute carrier family 22 member 2 (O15244; experimental; PMID:11907186); SLC22A1, Solute carrier family 22 member 1 (O15245; experimental; PMID:11907186); SLC22A11, Solute carrier family 22 member 11 (Q9NSA0; curator inference; PMID:11907186); SLCO3A1, Solute carrier organic anion transporter family member 3A1 (Q9UIG8; physiological direction left-to-right; experimental; PMID:14631946); SLC22A7, Solute carrier family 22 member 7 (Q9Y694; experimental; PMID:12023506)
- Rattus norvegicus (Rat): Slc22a1, Solute carrier family 22 member 1 (Q63089; by similarity); Slco3a1, Solute carrier organic anion transporter family member 3A1 (Q99N02; physiological direction left-to-right; experimental; PMID:14631946); Slc22a2, Solute carrier family 22 member 2 (Q9R0W2; by similarity)
- Bos taurus (Bovine): SLC22A1, Solute carrier family 22 member 1 (A7MBE0; by similarity); SLCO3A1, Solute carrier organic anion transporter family member 3A1 (Q8HYW2; physiological direction left-to-right; by similarity)
- Mus musculus (Mouse): Slc22a1, Solute carrier family 22 member 1 (O08966; by similarity); Slc22a2, Solute carrier family 22 member 2 (O70577; by similarity); Slco3a1, Solute carrier organic anion transporter family member 3A1 (Q8R3L5; physiological direction left-to-right; by similarity)
- Oryctolagus cuniculus (Rabbit): SLC22A1, Solute carrier family 22 member 1 (O77504; by similarity); SLC22A2, Solute carrier family 22 member 2 (Q8MJI6; by similarity)
- Pongo abelii (Sumatran orangutan) (Pongo pygmaeus abelii): SLC22A2, Solute carrier family 22 member 2 (Q5R5H7; by similarity); SLC22A6, Solute carrier family 22 member 6 (Q5RCH6; by similarity)
- Sus scrofa (Pig): SLC22A2, Solute carrier family 22 member 2 (O02713; by similarity); SLC22A1, Solute carrier family 22 member 1 (Q863T6; by similarity)

Literature: PMID:8787677
